Operon: yfiZ->yfhA operon
Species: Bacillus subtilis 168
Database: SubtiWiki

Genes in order:
1. yfiZ (BSU_08450): ABC transporter for the siderophore schizokinen and arthrobactin (permease)
2. yfhA (BSU_08460): ABC transporter for the siderophore schizokinen and arthrobactin (permease)

Repressed by: fur
